Reaction: 1,2-Diacyl-sn-glycerol(18:2(9Z,12Z)/20:5(5Z,8Z,11Z,14Z,17Z)) + (6Z,9Z,12Z)-octadecatrienoate = Triacylglycerol (18:2(9Z,12Z)/20:5(5Z,8Z,11Z,14Z,17Z)/18:3(6Z,9Z,12Z)) + H2O
Not balanced or not checked.
Compounds:
- 1,2-Diacyl-sn-glycerol(18:2(9Z,12Z)/20:5(5Z,8Z,11Z,14Z,17Z)) (MNXM1091559; biggM:12dgr182n6205n3)
- (6Z,9Z,12Z)-octadecatrienoate (MNXM3995; chebi:32391), C18H29O2, charge -1, SMILES CCCCC/C=C\C/C=C\C/C=C\CCCCC(=O)[O-]
- Triacylglycerol (18:2(9Z,12Z)/20:5(5Z,8Z,11Z,14Z,17Z)/18:3(6Z,9Z,12Z)) (MNXM1094224; biggM:tag182n6205n3183n6)
- H2O (WATER; mnx:WATER), H2O, charge 0, SMILES [H]O[H]

The same reaction in each source database:
- BiGG: H+ + Gamma-linolenic acid + 1,2-Diacyl-sn-glycerol(18:2(9Z,12Z)/20:5(5Z,8Z,11Z,14Z,17Z)) = H2O H2O + Triacylglycerol (18:2(9Z,12Z)/20:5(5Z,8Z,11Z,14Z,17Z)/18:3(6Z,9Z,12Z))

Names: Triacylglycerol acylhydrolase (18:2(9Z,12Z)/20:5(5Z,8Z,11Z,14Z,17Z)/18:3(6Z,9Z,12Z))

Source identifiers: BiGG TAGAH_LNA_EPA_GLNA_c
MetaNetX MNXR162849
